Calcium (part 2 of 5)
Homo sapiens, Comparative Toxicogenomics Database, MeSH D002118

- [CXCL8 protein binds to and results in increased activity of CXCR1 protein] which results in increased abundance of and results in increased activity of Calcium (PMID 11298490)
- [CXCL8 protein binds to and results in increased activity of CXCR2 protein] which results in increased abundance of and results in increased activity of Calcium (PMID 11298490)
- CXCL8 protein results in increased abundance of Calcium (PMID 15748943)
- CXCL8 protein results in increased uptake of Calcium (PMID 10984371)
- [PLA2G1B protein results in increased abundance of Calcium] which results in increased expression of CXCL8 protein (PMID 15528384)
- Resveratrol inhibits the reaction [CXCL8 protein affects the localization of Calcium] (PMID 16212921)
- [CXCL9 protein binds to and results in increased activity of CXCR3 protein] which results in increased abundance of Calcium (PMID 12517959)
- [[CXCL9 protein binds to and results in increased activity of CXCR3 protein] which results in increased abundance of Calcium] which results in increased expression of EGR1 mRNA (PMID 12517959)
- [CXCL9 protein binds to and results in increased activity of CXCR3 protein] which results in increased uptake of Calcium (PMID 25833952)
- CXCL9 protein results in increased abundance of Calcium (PMID 12517959)
- CXCR1 protein affects the abundance of Calcium (PMID 12055238)
- CXCR2 protein affects the transport of Calcium (PMID 15618463)
- CXCR3 protein affects the abundance of Calcium (PMID 12055238)
- CXCR4 protein affects the abundance of Calcium (PMID 12055238)
- CXCR5 protein affects the abundance of Calcium (PMID 12055238)
- [2,3,7,8-tetrachlorodibenzofuran co-treated with Calcium] results in increased expression of CYP1A1 mRNA (PMID 1979076)
- 2-aminoethoxydiphenyl borate inhibits the reaction [[oltipraz results in increased abundance of Calcium] which results in increased expression of CYP1A1 mRNA] (PMID 11959854)
- Calcium promotes the reaction [Benzo(a)pyrene results in increased expression of CYP1A1 mRNA] (PMID 16237193)
- Calcium promotes the reaction [Tetrachlorodibenzodioxin results in increased expression of CYP1A1 mRNA] (PMID 16237193)
- [oltipraz results in increased abundance of Calcium] which results in increased expression of CYP1A1 mRNA (PMID 11959854)
- Calcium promotes the reaction [Benzo(a)pyrene results in increased expression of CYP1B1 mRNA] (PMID 16237193)
- Calcium promotes the reaction [Tetrachlorodibenzodioxin results in increased expression of CYP1B1 mRNA] (PMID 16237193)
- CYP2E1 protein results in decreased uptake of Calcium (PMID 19028543)
- BAY u9773 inhibits the reaction [[Leukotriene D4 binds to and results in increased activity of CYSLTR1 protein] which results in increased abundance of Calcium] (PMID 11093801)
- [CP 199330 binds to and results in decreased activity of CYSLTR1 protein] which affects the abundance of Calcium (PMID 10509933)
- [CP 199331 binds to and results in decreased activity of CYSLTR1 protein] which affects the abundance of Calcium (PMID 10509933)
- [CP 265298 binds to and results in decreased activity of CYSLTR1 protein] which results in decreased abundance of Calcium (PMID 9934474)
- [CP 288886 binds to and results in decreased activity of CYSLTR1 protein] which results in decreased abundance of Calcium (PMID 9934474)
- CYSLTR1 protein promotes the reaction [Leukotriene D4 results in increased abundance of Calcium] (PMID 15990778)
- [Leukotriene C4 binds to and results in increased activity of CYSLTR1 protein] which results in increased abundance of Calcium (PMID 10391245, 10462554, 12853847)
- [Leukotriene D4 binds to and results in increased activity of CYSLTR1 protein] which results in increased abundance of Calcium (PMID 10391245, 10462554, 11093801)
- [Leukotriene D4 results in increased activity of CYSLTR1 protein] which results in increased abundance of Calcium (PMID 18704935)
- [Leukotriene E4 binds to and results in increased activity of CYSLTR1 protein] which results in increased abundance of Calcium (PMID 10462554, 12853847)
- montelukast inhibits the reaction [[Leukotriene D4 binds to and results in increased activity of CYSLTR1 protein] which results in increased abundance of Calcium] (PMID 10462554, 12853847, 20083671)
- montelukast inhibits the reaction [[Uridine Diphosphate binds to and results in increased activity of CYSLTR1 protein] which results in increased abundance of Calcium] (PMID 20083671)
- pobilukast inhibits the reaction [[Leukotriene D4 binds to and results in increased activity of CYSLTR1 protein] which results in increased abundance of Calcium] (PMID 10462554)
- [pranlukast binds to and results in decreased activity of CYSLTR1 protein] which affects the abundance of Calcium (PMID 10509933)
- pranlukast inhibits the reaction [[Leukotriene D4 binds to and results in increased activity of CYSLTR1 protein] which results in increased abundance of Calcium] (PMID 10462554)
- [Uridine Diphosphate binds to and results in increased activity of CYSLTR1 protein] which results in increased abundance of Calcium (PMID 20083671)
- verlukast inhibits the reaction [[Leukotriene D4 binds to and results in increased activity of CYSLTR1 protein] which results in increased abundance of Calcium] (PMID 8014876)
- [zafirlukast binds to and results in decreased activity of CYSLTR1 protein] which affects the abundance of Calcium (PMID 10509933)
- zafirlukast inhibits the reaction [CYSLTR1 protein promotes the reaction [Leukotriene D4 results in increased abundance of Calcium]] (PMID 15990778)
- zafirlukast inhibits the reaction [[Leukotriene D4 binds to and results in increased activity of CYSLTR1 protein] which results in increased abundance of Calcium] (PMID 10462554, 12853847, 20083671)
- zafirlukast inhibits the reaction [[Uridine Diphosphate binds to and results in increased activity of CYSLTR1 protein] which results in increased abundance of Calcium] (PMID 20083671)
- BAY u9773 inhibits the reaction [[Leukotriene D4 binds to and results in increased activity of CYSLTR2 protein] which results in increased abundance of Calcium] (PMID 11093801)
- [Leukotriene C4 binds to and results in increased activity of CYSLTR2 protein] which results in increased abundance of Calcium (PMID 11093801)
- [Leukotriene C4 results in increased activity of CYSLTR2 protein] which results in increased abundance of Calcium (PMID 10851239)
- [Leukotriene D4 binds to and results in increased activity of CYSLTR2 protein] which results in increased abundance of Calcium (PMID 11093801)
- [Leukotriene D4 results in increased activity of CYSLTR2 protein] which results in increased abundance of Calcium (PMID 10851239)
- [Leukotriene E4 binds to and results in increased activity of CYSLTR2 protein] which results in increased abundance of Calcium (PMID 11093801)
- [Leukotriene E4 results in increased activity of CYSLTR2 protein] which results in increased abundance of Calcium (PMID 10851239)
- [DNAJB11 protein binds to HSPA5 protein] which results in decreased transport of Calcium (PMID 26085089)
- DNAJB11 protein inhibits the reaction [SEC61A1 protein results in increased transport of Calcium] (PMID 26085089)
- DNAJB11 protein results in decreased transport of Calcium (PMID 26085089)
- [DNAJB11 protein results in decreased transport of Calcium] which results in increased susceptibility to Thapsigargin (PMID 26085089)
- [DNAJC3 protein binds to HSPA5 protein] which results in decreased transport of Calcium (PMID 26085089)
- DNAJC3 protein inhibits the reaction [SEC61A1 protein results in increased transport of Calcium] (PMID 26085089)
- DNAJC3 protein results in decreased transport of Calcium (PMID 26085089)
- [DNAJC3 protein results in decreased transport of Calcium] which results in increased susceptibility to Thapsigargin (PMID 26085089)
- [Norepinephrine binds to and results in increased activity of DRD2 protein alternative form] which results in decreased transport of Calcium (PMID 8032591)
- [Quinpirole binds to and results in increased activity of DRD2 protein alternative form] which results in decreased transport of Calcium (PMID 8032591)
- Sulpiride inhibits the reaction [[Norepinephrine binds to and results in increased activity of DRD2 protein alternative form] which results in decreased transport of Calcium] (PMID 8032591)
- Sulpiride inhibits the reaction [[Quinpirole binds to and results in increased activity of DRD2 protein alternative form] which results in decreased transport of Calcium] (PMID 8032591)
- EDN1 protein affects the transport of Calcium (PMID 9138053)
- EDN1 protein results in increased transport of and results in increased abundance of Calcium (PMID 27226631)
- Propofol inhibits the reaction [EDN1 protein affects the transport of Calcium] (PMID 9138053)
- EGF protein results in increased abundance of Calcium (PMID 11527950)
- RTKI cpd inhibits the reaction [EGF protein results in increased abundance of Calcium] (PMID 11527950)
- [Ionomycin results in increased abundance of Calcium] which results in increased expression of EGR1 protein (PMID 12517959)
- Calcium promotes the reaction [Diclofenac results in increased phosphorylation of EIF2AK3 protein] (PMID 26609140)
- Calcium promotes the reaction [ESRRG protein alternative form binds to G6PC1 enhancer] (PMID 39507056)
- Calcium promotes the reaction [ESRRG protein alternative form binds to PDK4 enhancer] (PMID 39507056)
- Calcium promotes the reaction [ESRRG protein alternative form binds to PEPCK1 enhancer] (PMID 39507056)
- Calcium promotes the reaction [ESRRG protein alternative form binds to SLC2A2 enhancer] (PMID 39507056)
- Calcium promotes the reaction [ESRRG protein binds to G6PC1 enhancer] (PMID 39507056)
- Calcium promotes the reaction [ESRRG protein binds to PDK4 enhancer] (PMID 39507056)
- Calcium promotes the reaction [ESRRG protein binds to PEPCK1 enhancer] (PMID 39507056)
- Calcium promotes the reaction [ESRRG protein binds to SLC2A2 enhancer] (PMID 39507056)
- 1-(6-((3-methoxyestra-1,3,5(10)-trien-17-yl)amino)hexyl)-1H-pyrrole-2,5-dione inhibits the reaction [F2 protein results in increased localization of Calcium] (PMID 19814731)
- 2-(4-morpholinyl)-8-phenyl-4H-1-benzopyran-4-one inhibits the reaction [F2 protein results in increased localization of Calcium] (PMID 19814731)
- Apigenin inhibits the reaction [F2 protein results in increased localization of Calcium] (PMID 19814731)
- arsenite inhibits the reaction [F2 protein results in increased abundance of Calcium] (PMID 22244921)
- F2 protein results in increased abundance of Calcium (PMID 22244921)
- F2 protein results in increased localization of Calcium (PMID 19814731)
- F2 protein results in increased uptake of Calcium (PMID 2125206)
- Genistein inhibits the reaction [F2 protein results in increased localization of Calcium] (PMID 19814731)
- Nickel inhibits the reaction [F2 protein results in increased uptake of Calcium] (PMID 2125206)
- Quercetin inhibits the reaction [F2 protein results in increased localization of Calcium] (PMID 19814731)
- F2RL1 protein promotes the reaction [[Capsaicin results in increased activity of TRPV1 protein] which results in increased abundance of Calcium] (PMID 16793902)
- PRKCE protein affects the reaction [F2RL1 protein promotes the reaction [[Capsaicin results in increased activity of TRPV1 protein] which results in increased abundance of Calcium]] (PMID 16793902)
- [alanyl-tyrosyl-prolyl-glycyl-lysyl-phenylalanine binds to and results in increased activity of F2RL3 protein] which results in increased uptake of Calcium (PMID 16702038)
- Calcium results in increased activity of [F8 protein alternative form binds to F8 protein alternative form] (PMID 11513607)
- [Copper co-treated with Calcium] results in increased activity of [F8 protein alternative form binds to F8 protein alternative form] (PMID 11513607)
- FKBP1A protein inhibits the reaction [Calcium results in increased activity of RYR2 protein] (PMID 17872463)
- Calcium inhibits the reaction [FXYD2 protein results in increased transport of Deoxyglucose] (PMID 11533133)
- Calcium inhibits the reaction [FXYD2 protein results in increased transport of Inulin] (PMID 11533133)
- Calcium promotes the reaction [3-aminopropylphosphinic acid binds to and results in increased activity of [GABBR1 protein binds to GABBR2 protein]] (PMID 15627515)
- Calcium promotes the reaction [CGP 55845A inhibits the reaction [gamma-Aminobutyric Acid binds to and results in increased activity of [GABBR1 protein binds to GABBR2 protein]]] (PMID 15627515)
- Calcium promotes the reaction [gamma-Aminobutyric Acid binds to and results in increased activity of [GABBR1 protein binds to GABBR2 protein]] (PMID 15627515)
- Calcium promotes the reaction [Colforsin results in increased secretion of GAST protein] (PMID 9277405)
- Calcium promotes the reaction [Terbutaline results in increased secretion of GAST protein] (PMID 9277405)
- [Oleanolic Acid binds to and results in increased activity of GPBAR1 protein] which results in increased abundance of Calcium (PMID 23022524)
- HCAR3 protein results in increased abundance of Calcium (PMID 19237584)
- Pertussis Toxin affects the reaction [HCAR3 protein results in increased abundance of Calcium] (PMID 19237584)
- Calcium affects the reaction [HECTD4 gene SNP affects the abundance of Lead] (PMID 28212632)
- Calcium affects the reaction [2-tert-butylhydroquinone results in increased expression of HMOX1 mRNA] (PMID 21443188)
- [6-((2-(4-imidazolyl)ethyl)amino)heptanoic acid 4-toluidide binds to and results in increased activity of HRH1 protein] which results in increased abundance of Calcium (PMID 11238657)
- fexofenadine inhibits the reaction [[Histamine binds to and results in increased activity of HRH1 protein] which results in increased abundance of Calcium] (PMID 11238657)
- [Histamine results in increased activity of HRH1 protein] which results in increased abundance of Calcium (PMID 11238657)
- [HRH1 protein binds to Histamine] which results in increased import of Calcium (PMID 32061592)
- [HRH1 protein binds to Lidocaine] which results in increased import of Calcium (PMID 32061592)
- [HRH1 protein binds to Procaine] which results in increased import of Calcium (PMID 32061592)
- [HRH1 protein binds to Tetracaine] which results in increased import of Calcium (PMID 32061592)
- HRH1 protein promotes the reaction [Histamine results in increased export of Calcium] (PMID 2419744)
- HRH1 protein results in increased abundance of Calcium (PMID 19443731)
- Triprolidine inhibits the reaction [[Histamine results in increased activity of HRH1 protein] which results in increased abundance of Calcium] (PMID 11527950)
- Triprolidine inhibits the reaction [HRH1 protein promotes the reaction [Histamine results in increased export of Calcium]] (PMID 2419744)
- 1-((5-chloro-1H-indol-2-yl)carbonyl)-4-methylpiperazine inhibits the reaction [[4-methylhistamine binds to and results in increased activity of HRH4 protein] which results in increased abundance of Calcium] (PMID 17507084)
- 1-((5-chloro-1H-indol-2-yl)carbonyl)-4-methylpiperazine inhibits the reaction [[clobenpropit binds to and results in increased activity of HRH4 protein] which results in increased abundance of Calcium] (PMID 17507084)
- [4-methylhistamine binds to and results in increased activity of HRH4 protein] which results in increased abundance of Calcium (PMID 17507084)
- [alpha-methylhistamine binds to and results in increased activity of HRH4 protein] which results in increased abundance of Calcium (PMID 11181941)
- [clobenpropit binds to and results in increased activity of HRH4 protein] which results in increased abundance of Calcium (PMID 17507084)
- [Histamine binds to and results in increased activity of HRH4 protein] which results in increased abundance of Calcium (PMID 11181941)
- [imetit binds to and results in increased activity of HRH4 protein] which results in increased abundance of Calcium (PMID 11181941)
- [N-methylhistamine binds to and results in increased activity of HRH4 protein] which results in increased abundance of Calcium (PMID 11181941)
- [HSPA5 protein binds to SEC61A1 protein] which results in decreased transport of Calcium (PMID 26085089)
- HSPA5 protein results in decreased transport of Calcium (PMID 26085089)
- [HSPA5 protein results in decreased transport of Calcium] which results in increased susceptibility to Thapsigargin (PMID 26085089)
- Calcium promotes the reaction [[Diclofenac co-treated with IFNG protein] results in increased phosphorylation of STAT1 protein] (PMID 26609140)
- [IFNG protein co-treated with TNF protein co-treated with IL1B protein] inhibits the reaction [TRPV5 protein results in increased uptake of Calcium] (PMID 23747339)
- [TNF protein co-treated with IFNG protein] promotes the reaction [Diclofenac affects the abundance of Calcium] (PMID 26609140)
- Calcimycin inhibits the reaction [Calcium promotes the reaction [Histamine results in increased expression of IL6 protein]] (PMID 11238657)
- Calcium promotes the reaction [Histamine results in increased expression of IL6 protein] (PMID 11238657)
- Edetic Acid inhibits the reaction [Calcium promotes the reaction [Histamine results in increased expression of IL6 protein]] (PMID 11238657)
- Calcium affects the reaction [Vanadates results in increased activity of ILF3 protein] (PMID 10623810)
- Calcium promotes the reaction [Adenosine Triphosphate promotes the reaction [ITGB1BP2 protein binds to SUGT1 protein]] (PMID 23184943)
- Calcium promotes the reaction [ITIH1 protein binds to TNFAIP6 protein] (PMID 16768462)
- Calcium promotes the reaction [ITIH2 protein binds to TNFAIP6 protein] (PMID 16768462)
- ITPR1 protein promotes the reaction [Acetaldehyde metabolite results in increased abundance of Calcium] (PMID 17241155)
- ITPR1 protein promotes the reaction [Ethanol metabolite results in increased abundance of Calcium] (PMID 17241155)
- NPS R-467 promotes the reaction [Calcium results in increased expression of IVL mRNA] (PMID 10469331)
- KCNMA1 mRNA alternative form results in increased susceptibility to Calcium (PMID 28090300)
- [KCNMB1 protein co-treated with KCNMA1 protein] results in increased transport of Calcium (PMID 22123969)
- Lithocholic Acid promotes the reaction [[KCNMB1 protein co-treated with KCNMA1 protein] results in increased transport of Calcium] (PMID 22123969)
- cyclohexyl-(2-(3,5-dimethylpyrazol-1-yl)-6-methylpyrimidin-4-yl)amine promotes the reaction [Calcium results in increased activity of KCNN2 protein] (PMID 17486140)
- 6,7-dichloro-1H-indole-2,3-dione 3-oxime promotes the reaction [Calcium results in increased activity of KCNN3 protein] (PMID 17486140)
- cyclohexyl-(2-(3,5-dimethylpyrazol-1-yl)-6-methylpyrimidin-4-yl)amine promotes the reaction [Calcium results in increased activity of KCNN3 protein] (PMID 17486140)
- KCNN4 protein affects the abundance of Calcium (PMID 14985237)
- KCNN4 protein affects the reaction [Calcium results in increased transport of Potassium] (PMID 11826162)
- TRPC6 protein promotes the reaction [[VEGFA protein results in increased activity of KDR protein] which results in increased abundance of Calcium] (PMID 14551041)
- [VEGFA protein results in increased activity of KDR protein] which results in increased abundance of Calcium (PMID 14551041)
- KNG1 protein affects the abundance of Calcium (PMID 18054572)
- KNG1 protein results in increased abundance of Calcium (PMID 10535458)
- 2-(2-amino-3-methoxyphenyl)-4H-1-benzopyran-4-one promotes the reaction [Calcium results in increased expression of KRT1 mRNA] (PMID 21524694)
- 2-(2-amino-3-methoxyphenyl)-4H-1-benzopyran-4-one promotes the reaction [Calcium results in increased expression of KRT1 protein] (PMID 21524694)
- SB 203580 inhibits the reaction [Calcium results in increased expression of KRT1 mRNA] (PMID 21524694)
- SB 203580 inhibits the reaction [Calcium results in increased expression of KRT1 protein] (PMID 21524694)
- WNT5A protein promotes the reaction [Calcium results in increased expression of KRT1 mRNA] (PMID 24658506)
- WNT5A protein promotes the reaction [Calcium results in increased expression of KRT1 protein] (PMID 24658506)
- 2-(2-amino-3-methoxyphenyl)-4H-1-benzopyran-4-one promotes the reaction [Calcium results in increased expression of LORICRIN mRNA] (PMID 21524694)
- 2-(2-amino-3-methoxyphenyl)-4H-1-benzopyran-4-one promotes the reaction [Calcium results in increased expression of LORICRIN protein] (PMID 21524694)
- SB 203580 inhibits the reaction [Calcium results in increased expression of LORICRIN mRNA] (PMID 21524694)
- SB 203580 inhibits the reaction [Calcium results in increased expression of LORICRIN protein] (PMID 21524694)
- WNT5A protein promotes the reaction [Calcium results in increased expression of LORICRIN mRNA] (PMID 24658506)
- WNT5A protein promotes the reaction [Calcium results in increased expression of LORICRIN protein] (PMID 24658506)
- Calcium promotes the reaction [Diclofenac results in increased phosphorylation of MAPK1 protein] (PMID 26609140)
- Calcium promotes the reaction [Diclofenac results in increased phosphorylation of MAPK3 protein] (PMID 26609140)
- Calcium promotes the reaction [titanium dioxide binds to MARCO protein] (PMID 18836211)
- [NAADP results in increased activity of MCOLN1 protein] which affects the localization of Calcium (PMID 21613607)
- Edetic Acid inhibits the reaction [Calcium binds to MGP protein] (PMID 18369157)
- MYH7 gene mutant form results in increased transport of Calcium (PMID 29741611)
- Calcium affects the reaction [MYL2 gene SNP affects the abundance of Lead] (PMID 28212632)
- ML 7 inhibits the reaction [Calcium deficiency results in increased activity of MYLK protein] (PMID 11054866)
- Calcium affects the reaction [Morphine inhibits the reaction [TNF protein results in increased degradation of NFKBIA protein]] (PMID 24068670)
- NGB protein affects the transport of Calcium (PMID 19154338)
- Calcium affects the reaction [Polycyclic Aromatic Hydrocarbons results in increased expression of and results in increased activity of NOS3 protein] (PMID 15183461)
- Calcium deficiency inhibits the reaction [Digitoxin results in increased activity of NOS3 protein] (PMID 19446813)
- Calcium deficiency inhibits the reaction [ginsenoside Re results in increased phosphorylation of NOS3 protein] (PMID 17490654)
- Calcium deficiency inhibits the reaction [TJP1 protein binds to OCLN protein] (PMID 11054866)
- [bourgeonal binds to and results in increased activity of OR1D2 protein] which results in increased abundance of Calcium (PMID 21454470)
- OXT protein promotes the reaction [TRPC3 protein results in increased transport of Calcium] (PMID 12700192)
- [alpha,beta-methyleneadenosine 5'-triphosphate binds to and results in increased activity of P2RX3 protein] which results in increased abundance of Calcium (PMID 12694404)
- Trichloroethylene inhibits the reaction [[alpha,beta-methyleneadenosine 5'-triphosphate binds to and results in increased activity of P2RX3 protein] which results in increased abundance of Calcium] (PMID 12694404)
- [3'-O-(4-benzoyl)benzoyladenosine 5'-triphosphate results in increased activity of P2RX7 protein] which results in increased import of Calcium (PMID 21320518)
- KN 62 inhibits the reaction [[3'-O-(4-benzoyl)benzoyladenosine 5'-triphosphate results in increased activity of P2RX7 protein] which results in increased import of Calcium] (PMID 21320518)
- protoberberine analog inhibits the reaction [[3'-O-(4-benzoyl)benzoyladenosine 5'-triphosphate results in increased activity of P2RX7 protein] which results in increased import of Calcium] (PMID 21320518)
- [Adenosine Triphosphate binds to and results in increased activity of P2RY1 protein] which results in increased abundance of Calcium (PMID 12694404)
- Trichloroethylene inhibits the reaction [[Adenosine Triphosphate binds to and results in increased activity of P2RY1 protein] which results in increased abundance of Calcium] (PMID 12694404)
- [Adenosine Triphosphate results in increased activity of P2RY2 protein] which results in increased abundance of Calcium (PMID 11527950)
- [Adenosine Triphosphate binds to and results in increased activity of P2RY4 protein] which results in increased abundance of Calcium (PMID 12694404)
- Trichloroethylene inhibits the reaction [[Adenosine Triphosphate binds to and results in increased activity of P2RY4 protein] which results in increased abundance of Calcium] (PMID 12694404)
- PAFAH1B1 protein results in increased abundance of Calcium (PMID 15001556)
- PKD1 protein promotes the reaction [PAFAH1B1 protein results in increased abundance of Calcium] (PMID 15001556)
- PKD2 protein promotes the reaction [PAFAH1B1 protein results in increased abundance of Calcium] (PMID 15001556)
- PDGFB protein results in increased import of Calcium (PMID 19576918)
- afimoxifene inhibits the reaction [Calcium results in increased expression of PDK4 mRNA] (PMID 39507056)
- afimoxifene inhibits the reaction [Calcium results in increased expression of PEPCK1 mRNA] (PMID 39507056)
- PKD2 protein results in increased transport of Calcium (PMID 15100357)
- 1,2-bis(2-aminophenoxy)ethane N,N,N',N'-tetraacetic acid acetoxymethyl ester inhibits the reaction [PLA2G1B protein results in increased abundance of Calcium] (PMID 15528384)
- PLA2G1B protein results in increased abundance of Calcium (PMID 15528384)
- Calcium promotes the reaction [PLCG2 protein mutant form results in increased chemical synthesis of Inositol Phosphates] (PMID 27542411)
- Calcium promotes the reaction [PLCG2 protein results in increased chemical synthesis of Inositol Phosphates] (PMID 27542411)
- [Calcium co-treated with 1,2-dioleoyl-sn-glycero-3-phosphoglycerol] results in increased stability of PON1 protein (PMID 12871208)
- [Calcium co-treated with Oleic Acid] results in increased stability of PON1 protein (PMID 12871208)
- Calcium promotes the reaction [Oleic Acid inhibits the reaction [4-hydroxymercuribenzoate results in decreased activity of PON1 protein]] (PMID 12871208)
- [Calcium results in increased activity of PON1 protein] which results in decreased susceptibility to Aldicarb (PMID 27132127)
- [Calcium results in increased activity of PON1 protein] which results in decreased susceptibility to methylparaoxon (PMID 27132127)
- [Calcium results in increased activity of PON1 protein] which results in decreased susceptibility to O,O-diethyl O-3,5,6-trichloro-2-pyridyl phosphate (PMID 27132127)
- [Calcium results in increased activity of PON1 protein] which results in decreased susceptibility to oxamyl (PMID 27132127)
- [Calcium results in increased activity of PON1 protein] which results in decreased susceptibility to Paraoxon (PMID 27132127)
- Calcium inhibits the reaction [lead acetate results in decreased activity of PON2 protein] (PMID 22271317)
- PON2 gene polymorphism affects the abundance of Calcium (PMID 16141008)
- chelerythrine inhibits the reaction [Calcium results in increased phosphorylation of PRKCE protein] (PMID 21562303)
- PRKD1 promotes the reaction [Capsaicin results in increased uptake of Calcium] (PMID 15471852)
- Calcium inhibits the reaction [PRL protein binds to PRLR protein] (PMID 6197504)
- PTGDR2 protein affects the abundance of and affects the localization of Calcium (PMID 16256979)
- [cicaprost results in increased activity of PTGIR protein] which results in increased abundance of Calcium (PMID 11895442)
- Calcium affects the reaction [bisperoxovanadium results in increased expression of PTGS2 mRNA] (PMID 12493747)
- [Calcitriol co-treated with Calcium] results in decreased expression of PTH protein (PMID 80633)
- [Cholecalciferol co-treated with Calcium] results in decreased expression of PTH protein (PMID 80633)
- PTH protein affects the metabolism of Calcium (PMID 15891005)
